Organism: Roseiflexus castenholzii (strain DSM 13941 / HLO8)

Sub-pathway: CTP from UDP
Step 2 of 2: CTP synthase, gene pyrG (Rcas_2963), UniProt A7NN90, EC 6.3.4.2
  UTP + L-glutamine + ATP + H2O = CTP + L-glutamate + ADP + phosphate + 2 H(+) [RHEA:26426]
  L-glutamine + H2O = L-glutamate + NH4(+) [RHEA:15889]
  UTP + NH4(+) + ATP = CTP + ADP + phosphate + 2 H(+) [RHEA:16597]
  Regulation: Allosterically activated by GTP, when glutamine is the substrate; GTP has no effect on the reaction when ammonia is the substrate. The allosteric effector GTP functions by stabilizing the protein conformation that binds the tetrahedral intermediate(s) formed during glutamine hydrolysis. Inhibited by the product CTP, via allosteric rather than competitive inhibition.
  Function: Catalyzes the ATP-dependent amination of UTP to CTP with either L-glutamine or ammonia as the source of nitrogen. Regulates intracellular CTP levels through interactions with the four ribonucleotide triphosphates.
  Evidence for the pathway: by sequence model

Pathway: CTP biosynthesis via de novo pathway (pyrimidine metabolism) in Roseiflexus castenholzii (strain DSM 13941 / HLO8).
